SynGO synapse annotation of Ntm
GO-CAM causal activity model. Organism: Rattus norvegicus.
Rationale: Figure 4a,b. immunogold labeling of neurotrimin at immature synaptic sites throughout synaptogenesis, increasing from P8-P14 and decreasing towards adulthood, where it is observed less in presynapses and most prominent at postsynaptic spines (Fig. 6a). "During granule cell migration and mossy fiber synaptogenesis, Ntm-immunoreactivity was most intense on granule cell surfaces (Fig. 5A and B) as well as between granule cell dendrites and mossy fiber terminals (Fig. 5A and C). With decreased immunoreactivity on granule cell somata and dendrites after P21, arrays of synaptic junctions appeared prominently around mossy fiber terminals as several synaptic contacts between mossy fibers and granule cell dendrites (Fig. 6F)." Annotated as "anchored component of ... membrane" based on GPI anchor. Source: "All members of this subfamily contain three Ig-like domains that share a high degree of homology and are anchored to the plasma membrane by a glycosylphosphatidylinositol moiety" (GPI anchor) (PMID:12373100).. Experimental description: "Two to four pups (Sprague-Dawley, Taconic, NY) were analyzed for each age group from postnatal days 0, 3, 6, 9, 12, 15, 18, 21 and 3 months." antibody; authors refer to the monoclonal antibody from (Gil et al., 2002, PMID:11984841), where they describe the generation of this antibody.

Annotated activities:
1. activity of Ntm [PMID 12373100]
   occurs in: postsynaptic density membrane (part of hippocampal mossy fiber to CA3 synapse) [PMID 12373100]

2. activity of Ntm [PMID 12373100]
   occurs in: postsynaptic density membrane (part of cerebellum) [PMID 12373100]

Gene products: Ntm